PARP1 (poly(ADP-ribose) polymerase 1)
Homo sapiens, UbiBrowser, known E3 ligase substrates

E3 family: Other

Substrates (1):
- SIAH1 (siah E3 ubiquitin protein ligase 1): At the protein level, PARP1 promotes Siah1 proteolysis, likely through inducing PARylation-dependent ubiquitination (PARdU) of Siah1; PMID 29949759
